TGFB signaling pathway and mechanisms of inhibition during leukemogenesis
Role of transforming growth factor-β in hematologic malignancies. Mei Dong, et al. Blood. 2006 Jun 15;107(12):4589-4596. PMC1895802, F1

The TGF-β signaling pathway and mechanisms of inhibition during leukemogenesis. TGF-β binds TβRII, directly or through TβRIII, inducing association of TβRII with TβRI. TβRII then phosphorylates and activates TβRI, which then phosphorylates Smad2 or Smad3. SARA acts to concentrate Smad2/3 near the cell surface, facilitating their phosphorylation by TβRI. Phosphorylated Smad2/3 associate with Smad4 and translocate into the nucleus, where they activate transcription of target genes. Smad7 inhibits TGF-β signaling by preventing TβRI's activation of Smad2/3. In leukemias, disease-specific oncoproteins disrupt this pathway through different mechanisms. PML-RARα prevents the phosphorylation of Smad2/3 by interrupting the formation of TGF-β receptor/SARA/Smad complexes. AML/ETO, AML/EVI-1, and Evi-1 inhibit Smad3 DNA binding and recruit the transcription repressor, CtBP. Tax disrupts the interaction of Smads with the transcriptional coactivator CBP/p300 and blocks the formation of Smad2/3/4 complexes.

Text mining of the figure suggests these Homo sapiens genes: SMAD2, SMAD3, SMAD6, SMAD7, SMAD4
